Organism: Salmonella paratyphi A (strain ATCC 9150 / SARB42)

Member: TDP-N-acetylfucosamine:lipid II N-acetylfucosaminyltransferase, gene wecF (SPA3767), UniProt Q5PKK9, EC 2.4.1.325
  beta-D-ManNAcA-(1->4)-alpha-D-GlcNAc-di-trans,octa-cis-undecaprenyl diphosphate + dTDP-4-acetamido-4,6-dideoxy-alpha-D-galactose = alpha-D-FucNAc4-(1->4)-beta-D-ManNAcA-(1->4)-D-GlcNAc-undecaprenyl diphosphate + dTDP + H(+) [RHEA:28759]
  Location: Cell inner membrane; Peripheral membrane protein
  Evidence for the pathway: by sequence model
Member: UDP-N-acetyl-D-mannosaminuronic acid transferase, gene wecG (SPA3769), UniProt Q5PKK7, EC 2.4.1.180
  UDP-N-acetyl-alpha-D-mannosaminouronate + N-acetyl-alpha-D-glucosaminyl-di-trans,octa-cis-undecaprenyl diphosphate = beta-D-ManNAcA-(1->4)-alpha-D-GlcNAc-di-trans,octa-cis-undecaprenyl diphosphate + UDP + H(+) [RHEA:28366]
  Function: Catalyzes the synthesis of Und-PP-GlcNAc-ManNAcA (Lipid II), the second lipid-linked intermediate involved in enterobacterial common antigen (ECA) synthesis.
  Evidence for the pathway: by sequence model
Member: Probable ECA polymerase, gene wzyE (SPA3768), UniProt Q5PKK8
  Location: Cell inner membrane; Multi-pass membrane protein
  Function: Probably involved in the polymerization of enterobacterial common antigen (ECA) trisaccharide repeat units.
  Evidence for the pathway: by sequence model

Pathway: enterobacterial common antigen biosynthesis (bacterial outer membrane biogenesis) in Salmonella paratyphi A (strain ATCC 9150 / SARB42).
